MNXR100816: Isoleucine dehydrogenase

Reaction: NADH + H(+) + NH4(+) + (R)-3-methyl-2-oxopentanoate = L-isoleucine + NAD(+) + H2O
Mass and charge balanced.
EC numbers: 1.4.1.20 (phenylalanine dehydrogenase); 1.4.1.9 (leucine dehydrogenase)

The same reaction in each source database:
- BiGG ILEDHr (Isoleucine dehydrogenase): H+ + Nicotinamide adenine dinucleotide - reduced + Ammonium + R  2 Oxo 3 methylpentanoate C6H9O3 = H2O H2O + L-Isoleucine + Nicotinamide adenine dinucleotide
- SABIO-RK 2169: NAD+ + H2O + L-Isoleucine = NADH + H+ + NH3 + (R)-2-Oxo-3-methylpentanoate
- ModelSEED rxn09896 (isoleucine dehydrogenase; ILEDHr): H2O + NAD + L-Isoleucine = NADH + NH3 + H+ + (R)-2-Oxo-3-methylpentanoate
